Acbd6, acyl-Coenzyme A binding domain containing 6 (Mus musculus)
============================================================

Lipid-related gene in the LIPID MAPS Proteome Database (LMP005789). Gene ID 72482. UniProt Q14BV7, Q9D061.

Synonyms: 0610010G04Rik; 2610100E10Rik
Map Location: 1 G3 1
Similarity: Contains 3 ANK repeats.
Similarity: Contains ACB (acyl-CoA-binding) domain.
GO function: fatty-acyl-CoA binding (IEA)
Domains: Acyl-CoA-binding protein, ACBP; Ankyrin repeat; Ankyrin repeat-containing domain; FERM/acyl-CoA-binding protein, 3-helical bundle